Murein Biosynthesis in Escherichia coli HS
Subsystem of iEcHS_1320, a genome-scale metabolic model of Escherichia coli HS. It holds 15 reactions and 9 genes.

1. Murein polymerizing transglycosylase
   2 Undecaprenyl-diphospho-N-acetylmuramoyl-(N-acetylglucosamine)-L-ala-D-glu-meso-2,6-diaminopimeloyl-D-ala-D-ala [cytosol] -> 2 H+ [cytosol] + Two linked disacharide pentapeptide murein units (uncrosslinked, middle of chain) [periplasm] + 2 Undecaprenyl diphosphate [cytosol]
   Genes: (mrcA [EcHS_A3591] and mviN [EcHS_A1192]) or (mrcB [EcHS_A0152] and mviN [EcHS_A1192]) or (mviN [EcHS_A1192] and pbpC [EcHS_A2670])

2. Murein crosslinking transpeptidase 1A:(A2pm->D-ala) (periplasm)
   Two linked disacharide pentapeptide murein units (uncrosslinked, middle of chain) -> D-Alanine + Two disacharide linked murein units, pentapeptide crosslinked tetrapeptide (A2pm->D-ala) (middle of chain)  (periplasm)
   Genes: ftsI [EcHS_A0090] or mrdA [EcHS_A0687] or mrcB [EcHS_A0152] or mrcA [EcHS_A3591]

3. Murein D,D-carboxypeptidase (murein5px4p) (periplasm), EC 3.4.16.4
   H2O + Two disacharide linked murein units, pentapeptide crosslinked tetrapeptide (A2pm->D-ala) (middle of chain) -> D-Alanine + Two disacharide linked murein units, tetrapeptide corsslinked tetrapeptide (A2pm->D-ala) (middle of chain)  (periplasm)
   Genes: dacB [EcHS_A3374] or dacC [EcHS_A0900] or dacD [EcHS_A2148]

4. Murein L,D-carboxypeptidase (murein5px4p) (periplasm), EC 3.4.17.13
   H2O + Two disacharide linked murein units, pentapeptide crosslinked tetrapeptide (A2pm->D-ala) (middle of chain) -> D-Alanyl-D-alanine + Two disacharide linked murein units, tripeptide crosslinked tetrapeptide (A2pm->D-ala) (middle of chain)  (periplasm)

5. Murein crosslinking transpeptidase 1B:(A2pm->A2pm) (periplasm)
   Two linked disacharide pentapeptide murein units (uncrosslinked, middle of chain) -> D-Alanyl-D-alanine + Two disacharide linked murein units, pentapeptide corsslinked tripeptide (A2pm->A2pm) (middle of chain)  (periplasm)
   Genes: mrcB [EcHS_A0152] or mrcA [EcHS_A3591]

6. Murein L,D-carboxypeptidase (murein5px3p) (periplasm), EC 3.4.17.13
   H2O + Two disacharide linked murein units, pentapeptide corsslinked tripeptide (A2pm->A2pm) (middle of chain) -> D-Alanyl-D-alanine + Two disacharide linked murein units, tripeptide crosslinked tripeptide (A2pm->A2pm) (middle of chain)  (periplasm)

7. Murein D,D-carboxypeptidase (murein5p5p) (periplasm), EC 3.4.16.4
   H2O + Two linked disacharide pentapeptide murein units (uncrosslinked, middle of chain) -> D-Alanine + Two linked disacharide pentapeptide and tetrapeptide murein units (uncrosslinked, middle of chain)  (periplasm)
   Genes: dacB [EcHS_A3374] or dacC [EcHS_A0900] or dacD [EcHS_A2148]

8. Murein D,D-carboxypeptidase (murein5p4p) (periplasm), EC 3.4.16.4
   H2O + Two linked disacharide pentapeptide and tetrapeptide murein units (uncrosslinked, middle of chain) -> D-Alanine + Two linked disacharide tetrapeptide murein units (uncrosslinked, middle of chain)  (periplasm)
   Genes: dacB [EcHS_A3374] or dacC [EcHS_A0900] or dacD [EcHS_A2148]

9. Murein L,D-carboxypeptidase (murein4p4p) (periplasm), EC 3.4.17.13
   H2O + Two linked disacharide tetrapeptide murein units (uncrosslinked, middle of chain) -> D-Alanine + Two linked disacharide tetrapeptide and tripeptide murein units (uncrosslinked, middle of chain)  (periplasm)

10. Murein L,D-carboxypeptidase (murein4p3p) (periplasm), EC 3.4.17.13
   H2O + Two linked disacharide tetrapeptide and tripeptide murein units (uncrosslinked, middle of chain) -> D-Alanine + Two linked disacharide tripeptide murein units (uncrosslinked, middle of chain)  (periplasm)

11. Murein polymerizing transglycosylase 2 (three linked units)
   Two linked disacharide pentapeptide murein units (uncrosslinked, middle of chain) [periplasm] + Undecaprenyl-diphospho-N-acetylmuramoyl-(N-acetylglucosamine)-L-ala-D-glu-meso-2,6-diaminopimeloyl-D-ala-D-ala [cytosol] -> H+ [cytosol] + Three linked disacharide pentapeptide murein units (uncrosslinked, middle of chain) [periplasm] + Undecaprenyl diphosphate [cytosol]
   Genes: (mrcA [EcHS_A3591] and mviN [EcHS_A1192]) or (mrcB [EcHS_A0152] and mviN [EcHS_A1192]) or (mviN [EcHS_A1192] and pbpC [EcHS_A2670])

12. Murein crosslinking transpeptidase 1A:(A2pm->D-ala) (periplasm)
   Three linked disacharide pentapeptide murein units (uncrosslinked, middle of chain) -> 2 D-Alanine + Three disacharide linked murein units (pentapeptide crosslinked tetrapeptide (A2pm->D-ala) tetrapeptide corsslinked tetrapeptide (A2pm->D-ala)) (middle of chain)  (periplasm)
   Genes: ftsI [EcHS_A0090] or mrdA [EcHS_A0687] or mrcA [EcHS_A3591] or mrcB [EcHS_A0152]

13. Murein D,D-carboxypeptidase (murein5px4px4p) (periplasm), EC 3.4.16.4
   H2O + Three disacharide linked murein units (pentapeptide crosslinked tetrapeptide (A2pm->D-ala) tetrapeptide corsslinked tetrapeptide (A2pm->D-ala)) (middle of chain) -> D-Alanine + Three disacharide linked murein units (tetrapeptide crosslinked tetrapeptide (A2pm->D-ala) & tetrapeptide corsslinked tetrapeptide (A2pm->D-ala)) (middle of chain)  (periplasm)
   Genes: dacB [EcHS_A3374] or dacC [EcHS_A0900] or dacD [EcHS_A2148]

14. Murein L,D-carboxypeptidase (murein5p5p) (periplasm), EC 3.4.17.13
   H2O + Two linked disacharide pentapeptide murein units (uncrosslinked, middle of chain) -> D-Alanyl-D-alanine + Two linked disacharide pentapeptide and tripeptide murein units (uncrosslinked, middle of chain)  (periplasm)

15. Murein D,D-carboxypeptidase (murein5p3p) (periplasm), EC 3.4.16.4
   H2O + Two linked disacharide pentapeptide and tripeptide murein units (uncrosslinked, middle of chain) -> D-Alanine + Two linked disacharide tetrapeptide and tripeptide murein units (uncrosslinked, middle of chain)  (periplasm)
   Genes: dacB [EcHS_A3374] or dacC [EcHS_A0900] or dacD [EcHS_A2148]